Phosphatase: DUSP16 (dual specificity phosphatase 16)
Species: Homo sapiens
Database: DEPOD

Protein substrates and sites (2):
- MAPK10 (mitogen-activated protein kinase 10): (in vivo); PMID 15888437
- MAPK9 (mitogen-activated protein kinase 9): (in vivo); PMID 11564882
